Organism: Francisella tularensis subsp. tularensis (strain FSC 198)

Sub-pathway: sn-glycerol 3-phosphate from glycerol
Step 1 of 1: Glycerol kinase, gene glpK (FTF0130), UniProt Q14JU8, EC 2.7.1.30
  glycerol + ATP = sn-glycerol 3-phosphate + ADP + H(+) [RHEA:21644]
  Regulation: Inhibited by fructose 1,6-bisphosphate (FBP).
  Function: Key enzyme in the regulation of glycerol uptake and metabolism. Catalyzes the phosphorylation of glycerol to yield sn-glycerol 3-phosphate.
  Evidence for the pathway: by sequence model

Pathway: glycerol degradation via glycerol kinase pathway (polyol metabolism) in Francisella tularensis subsp. tularensis (strain FSC 198).
